Dimethylphenylpiperazinium Iodide
Gallus gallus, Comparative Toxicogenomics Database, MeSH D004246

Interactions in context:
- Dimethylphenylpiperazinium Iodide binds to and results in increased activity of [CHRNA2 protein binds to CHRNA5 protein binds to CHRNB2 protein] (PMID 10908297)
- Dimethylphenylpiperazinium Iodide binds to and results in increased activity of [CHRNA4 protein binds to CHRNB2 protein] (PMID 10908297)
